Pathway: heme O biosynthesis
Organism: Bacillus cereus (strain B4264)

Class: Porphyrin-containing compound metabolism

Sub-pathway: heme O from protoheme
Step 1 of 1: Protoheme IX farnesyltransferase, gene ctaB (BCB4264_A4047), UniProt B7H6T1, EC 2.5.1.141
  heme b + (2E,6E)-farnesyl diphosphate + H2O = Fe(II)-heme o + diphosphate [RHEA:28070]
  Location: Cell membrane; Multi-pass membrane protein
  Function: Converts heme B (protoheme IX) to heme O by substitution of the vinyl group on carbon 2 of heme B porphyrin ring with a hydroxyethyl farnesyl side group.
  Evidence for the pathway: by sequence model
